Ortholog: heparin/heparan-sulfate lyase
KEGG ortholog K19051
Symbol: hepB
EC: 4.2.2.7, 4.2.2.8

Functional classification
  KEGG Orthology (KO) > Not Included in Pathway or Brite > Unclassified: metabolism > Enzymes with EC numbers
  Enzymes > 4. Lyases > 4.2  Carbon-oxygen lyases > 4.2.2  Acting on polysaccharides > 4.2.2.7  heparin lyase
  Enzymes > 4. Lyases > 4.2  Carbon-oxygen lyases > 4.2.2  Acting on polysaccharides > 4.2.2.8  heparin-sulfate lyase

Cross-references
  GO: 0047488 0015021
  CAZy: PL21

References
  Su H et al. Isolation and expression in Escherichia coli of hepB and hepC, genes coding for the glycosaminoglycan-degrading enzymes heparinase II and heparinase III, respectively, from Flavobacterium heparinum. Appl Environ Microbiol 62:2723-34 (1996) PMID:8702264
